# D-Xylono-1,4-lactone
KEGG compound C02753

Properties:
  Formula: C5H8O5
  Exact mass: 148.0372
  Mol weight: 148.114

Reactions:
  D-Xylono-1,4-lactone + H2O <=> D-Xylonate (R02428, EC 3.1.1.68)
  D-Xylose + NADP+ <=> D-Xylono-1,4-lactone + NADPH + H+ (R12643, EC 1.1.1.424)

Pathways:
  Pentose and glucuronate interconversions (map00040)
  Metabolic pathways (map01100)

Cross-references:
  PubChem: 5710
  NIKKAJI: J967.575B
